Components of the TLR pathway and genes commonly induced during the innate immune response of zebrafish to bacterial infection
Host-Pathogen Interactions Made Transparent with the Zebrafish Model. Annemarie H Meijer, et al. Curr Drug Targets. 2011 Jun;12(7):1000-1017. PMC3319919, F2

Components of the TLR pathway and genes commonly induced during the innate immune response of zebrafish to bacterial infection. Annotation of the zebrafish TLRs is based on Meijer et al. []. Cell surface or endosomal localizations of the zebrafish TLRs are hypothetical, based on localization of their mammalian homologs. The fish specific TLRs are tentatively placed on the endosome, since members of this group have been shown to recognize DNA or RNA ligands similar to the mammalian endosomal TLRs [, ]. The zebrafish genome encodes four TIR-domain adaptor proteins and lacks a homolog of the mammalian TRAM/Ticam2 adaptor [-]. Zebrafish Tlr5a/b and mammalian TLR5 share specificity for the recognition of bacterial flagellin []. The pathway from Tlr5a/b to NFκB is based on data from mammalian models [] and has not been experimentally confirmed in zebrafish. The pathway from Tlr3 to NFκB is based on Sullivan et al. []. A selection of common transcriptionally-induced target genes is shown, based on S. typhimurium infection experiments in zebrafish embryos [, ] (unpublished results). Many of these genes are also induced in adult zebrafish at the end stage of M. marinum infection [, , ]. The indicated transcription factor families are induced by TLR signaling or by other pathways involved in the innate immune response. Several members of these transcription factor families as well as several components of the TLR pathway also show induced expression levels during bacterial infections [-].

Possible Danio rerio genes, matched automatically to the figure's text: myd88, irak4, irak3, tollip, irak1, traf6, tbk1, tab3, tab1, tab2, ikbkg, chuk, ikbkb, ebp, myb, mmp9, mmp14b, il1b, tnfb, tnfa, il10, c6.2, cfb, ptgs2a, ptgs2b, birc2, casp9, timp2b, fn1b, f5, fga, fgb, ctsd, ctsba, ctsc, ctsk, psmb4, psme2, mhc1uea, mhc1ufa, ncf1, mxc
Possible Homo sapiens genes, matched automatically to the figure's text: MYD88, IRAK4, IRAK3, TOLLIP, IRAK1, TRAF6, TBK1, TAB3, TAB1, TAB2, MAL, EBP, MYB, MYC, MMP9, MMP13, IL1B, IL10, C6, CFB, C3, BIRC2, CASP9, F5, FGA, FGB, SLC30A1, NCF1
Possible Mus musculus genes, matched automatically to the figure's text: Tir2, Myd88, Irak4, Irak3, Tollip, Irak1, Traf6, Tbk1, Tir3, Tab3, Tab1, Tab2, Mal, Ikbkg, Chuk, Ikbkb, Ebp, Myb, Myc, Mmp9, Mmp13, Il1b, Il10, C6, Cfb, C3, Birc2, Casp9, F5, Fga, Fgb, Ctsd, Ctsc, Ctsk, Psmb4, Psme2, Hamp2, Slc30a1, Ncf1
